Ubiquinone biosynthesis in Plasmodium falciparum (isolate 3D7)

Class: Cofactor biosynthesis

Member: Ubiquinone biosynthesis protein COQ4 homolog, mitochondrial, gene COQ4, UniProt Q8IIP1, EC 4.1.1.130
  a 4-hydroxy-3-methoxy-5-(all-trans-polyprenyl)benzoate + H(+) = a 2-methoxy-6-(all-trans-polyprenyl)phenol + CO2 [RHEA:81179]
  Cofactors: Zn(2+)
  Location: Mitochondrion inner membrane; Peripheral membrane protein; Matrix side
  Function: Lyase that catalyzes the C1-decarboxylation of 4-hydroxy-3-methoxy-5-(all-trans-polyprenyl)benzoic acid into 2-methoxy-6-(all-trans-polyprenyl)phenol during ubiquinone biosynthesis.
  Evidence for the pathway: by sequence model
